# Turoctocog Alfa Pegol Action Pathway (SMP0126856, PW128461)

Organism: Homo sapiens
Category: Metabolite Pathway / Drug Action

## Summary
Turoctocog alfa pegol is a version of turoctocog alfa also known as esperoct, used to treat hemophilia A. The difference between turoctocog alfa pegol and turoctocog alfa is the modification to the structure of turoctocog alfa pegol extends its half-life. It acts by replacing coagulation factor VIII which is deficient in patients with hemophilia.

## Proteins
Coagulation factor VII (F7, P08709); Tissue factor (F3, P13726); Coagulation factor IX (F9, P00740); Prothrombin (F2, P00734); Coagulation factor VIII (F8, P00451); Coagulation factor V (F5, P12259); Coagulation factor X (F10, P00742); Plasminogen (PLG, P00747)

## Compounds and other labels in the diagram
Calcium

## References
PMID 22812621, PMID 23398640, PMID 17425686, PMID 6688357, PMID 2990550, PMID 14702039, PMID 2318848, PMID 3030813, PMID 14574404, PMID 6959130, PMID 6687940, PMID 6329734